# Six6 (sine oculis-related homeobox 6)

Organism: Mus musculus
Source: TRRUST v2
Content: regulatory links found by sentence-based text mining and checked by hand

Repressed targets (1):
- Cdkn1b (cyclin dependent kinase inhibitor 1B): PMID 12130660
